LINC00472
Organism: Homo sapiens
Identifier: Q9H8W2
Protein name: Putative uncharacterized protein encoded by LINC00472

Regulation collected from pathway and interaction resources:
- AR (Androgen receptor) regulates transcription of LINC00472 [HTRIdb; PMID 20610535]
- E2F4 (Transcription factor E2F4) regulates transcription of LINC00472 [HTRIdb; PMID 17531812]